Pathway: polypeptide chain elongation
Organism: Drosophila virilis (Fruit fly)

Class: Protein biosynthesis

Member: Elongation factor G, mitochondrial, gene mEFG1, UniProt B4LS49
  Location: Mitochondrion
  Function: Mitochondrial GTPase that catalyzes the GTP-dependent ribosomal translocation step during translation elongation. During this step, the ribosome changes from the pre-translocational (PRE) to the post-translocational (POST) state as the newly formed A-site-bound peptidyl-tRNA and P-site-bound deacylated tRNA move to the P and E sites, respectively. Catalyzes the coordinated movement of the two tRNA molecules, the mRNA and conformational changes in the ribosome. Essential during development as it acts as a retrograde signal from mitochondria to the nucleus to slow down cell proliferation if mitochondrial energy output is low (By similarity).
  Evidence for the pathway: by sequence model
